Kinase: Camk2a (calcium/calmodulin-dependent protein kinase II alpha)
Organism: Rattus norvegicus
Source: PhosphoSitePlus kinase-substrate dataset
Notation: residue and position, then seven residues on each side, with modifiable residues in lower case

Substrates (65):
- App (amyloid beta precursor protein): T729 MLKKKQYtsIHHGVV in APP_amyloid (in vitro)
- Asic1 (acid sensing ion channel subunit 1): S477 QKEAKRssADKGVAL (in vitro); S476 CQKEAKRssADKGVA (in vitro)
- Atp2a2 (ATPase sarcoplasmic/endoplasmic reticulum Ca2+ transporting 2): S38 KLKERWGsNELPAEE in Cation_ATPase_N (in vitro, mouse kinase)
- Brsk1 (BR serine/threonine kinase 1): T189 VGDSLLEtSCGSPHY in Pkinase (in vivo and in vitro, human kinase)
- Cacna1b (calcium voltage-gated channel subunit alpha1 B): S2126 SEKQRFYsCDRFGsR (in vitro, human kinase); S784 RLQNLRAsCEALYSE (in vitro, human kinase); S896 ERARPRRsHsKEAPG (in vitro, human kinase)
- Cacna1c (calcium voltage-gated channel subunit alpha1 C): T1603 RTALRIKtEGNLEQA in Ca_chan_IQ (in vivo and in vitro)
- Cacnb2 (calcium voltage-gated channel auxiliary subunit beta 2): T549 RGLSRQEtFDsETQE (in vivo and in vitro)
- Camk2a (calcium/calmodulin-dependent protein kinase II alpha): T310 ILttMLAtRNFsGGK (in vitro, human kinase); T305 kLkGAILttMLAtRN (in vitro, human kinase); T306 LkGAILttMLAtRNF (in vitro, human kinase); S314 MLAtRNFsGGKSGGN (in vitro, human kinase); T286 sCMHRQEtVDCLkkF (in vivo and in vitro); S314 MLAtRNFsGGKSGGN (in vitro); T253 DLINkMLtINPskRI in Pkinase (in vitro); T305 kLkGAILttMLAtRN (in vitro); T306 LkGAILttMLAtRNF (in vitro); S279 SHRSTVAsCMHRQEt (in vitro)
- Camk2b (calcium/calmodulin-dependent protein kinase II beta): T287 sMMHRQEtVECLkkF (in vitro); T254 NLINQMLtINPAkRI in Pkinase (in vitro); S315 MLAtRNFsVGRQttA (in vitro)
- Camk4 (calcium/calmodulin-dependent protein kinase IV): S333 VkAVVAssRLGsASS (in vitro); S341 RLGsASSsHTNIQES (in vitro); S332 AVkAVVAssRLGsAS (in vitro); S337 VAssRLGsASSsHTN (in vitro)
- Cdk5r1 (cyclin-dependent kinase 5 regulatory subunit 1): S91 ENLKKSLsCANLSTF (in vitro, human kinase)
- Chrm4 (cholinergic receptor, muscarinic 4): T145 TYPARRTtKMAGLMI in 7tm_1 (in vivo and in vitro, human kinase)
- Cpeb1 (cytoplasmic polyadenylation element binding protein 1): T171 VRGSRLDtRPILDSR in CEBP1_N (in vivo and in vitro)
- Creb1 (cAMP responsive element binding protein 1): S133 EILsRRPsYRkILND in pKID (in vivo and in vitro, human kinase); S142 RkILNDLssDAPGVP in pKID (in vitro, human kinase); S133 EILsRRPsYRkILND in pKID (in vivo and in vitro, mouse kinase); S142 RkILNDLssDAPGVP in pKID (in vivo and in vitro, mouse kinase); S133 EILsRRPsYRkILND in pKID (in vitro); S142 RkILNDLssDAPGVP in pKID (in vivo and in vitro)
- Dlg1 (discs large MAGUK scaffold protein 1): S39 SSIERVIsIFQSNLF in L27_1 (in vitro, human kinase); S232 ITLERGNsGLGFSIA in PDZ (in vitro, human kinase); S39 SSIERVIsIFQSNLF in L27_1 (in vivo); S232 ITLERGNsGLGFSIA in PDZ (in vivo and in vitro)
- Dlg4 (discs large MAGUK scaffold protein 4): S73 ITLERGNsGLGFSIA in PDZ (in vivo and in vitro, human kinase); S73 ITLERGNsGLGFSIA in PDZ (in vivo)
- Dlgap1 (DLG associated protein 1): S389 YLKATQPsLTELTTL (in vitro); S691 KTSSKFQsVGVQVEE in GKAP (in vitro); S947 APLIRERsLESSQRQ in GKAP (in vitro)
- Dlgap2 (DLG associated protein 2): S1012 FPITREKsLDLPDRQ in GKAP (in vitro)
- Dlgap3 (DLG associated protein 3): S930 GVPVKERsLDsVDRQ in GKAP (in vitro)
- Drd3 (dopamine receptor D3): S229 RILTRQNsQCISIRP in 7tm_1 (in vitro, human kinase)
- Gja1 (gap junction protein, alpha 1): S306 RNYNkQAsEQNWANy in Connexin43 (in vitro, human kinase); S372 sRAssRAssRPRPDD (in vitro, human kinase); S325 NRMGQAGstIsNsHA in Connexin43 (in vitro, human kinase); S255 HATTGPLsPskDCGs (in vitro, human kinase); S365 IVDQRPssRAssRAs (in vitro, human kinase); S364 AIVDQRPssRAssRA (in vitro, human kinase); S314 EQNWANysAEQNRMG in Connexin43 (in vitro, human kinase); S328 GQAGstIsNsHAQPF in Connexin43 (in vitro, human kinase); S330 AGstIsNsHAQPFDF in Connexin43 (in vitro, human kinase); S373 RAssRAssRPRPDDL (in vitro, human kinase); S257 TTGPLsPskDCGsPk (in vitro, human kinase); S296 VTGDRNNssCRNYNk in Connexin43 (in vitro, human kinase); S369 RPssRAssRAssRPR (in vitro, human kinase); S297 TGDRNNssCRNYNkQ in Connexin43 (in vitro, human kinase); S244 KDRVKGRsDPyHATT (in vitro, human kinase)
- Gphn (gephyrin): S337 NILRAsHsAVDITKV (in vivo, human kinase); S335 KENILRAsHsAVDIT (in vitro, human kinase)
- Gria1 (glutamate ionotropic receptor AMPA type subunit 1): S849 FCLIPQQsINEAIrT (in vivo and in vitro, human kinase); S645 LTVERMVsPIESAED in Lig_chan (in vitro, human kinase); S849 FCLIPQQsINEAIrT (in vivo and in vitro)
- Gria4 (glutamate ionotropic receptor AMPA type subunit 4): S862 TRNKARLsITGSVGE (in vitro, human kinase)
- Grik5 (glutamate ionotropic receptor kainate type subunit 5): S859 AVSCRKTsRSRRRRR (in vitro); T976 PTGPRELtEHE____ (in vitro); S892 LsNGKLysAGAGGDA (in vitro)
- Grin2b (glutamate ionotropic receptor NMDA type subunit 2B): S1303 NKLRRQHsyDtFVDL in NMDAR2_C (in vitro, human kinase); S1303 NKLRRQHsyDtFVDL in NMDAR2_C (in vivo and in vitro)
- Grm1 (glutamate metabotropic receptor 1): T871 KLPCRSNtFLNIFRR (in vitro, human kinase); T871 KLPCRSNtFLNIFRR (in vivo)
- Hdac5 (histone deacetylase 5): S322 RPLSRTQsSPLPQSP (in vivo, human kinase); S83 FPLRKTAsEPNLKVR (in vivo, human kinase)
- Itpr2 (inositol 1,4,5-trisphosphate receptor, type 2): S150 EKNAMRVsLDAAGNE in Ins145_P3_rec (in vitro, human kinase)
- Kalrn (kalirin, RhoGEF kinase): T77 DVCKRGFtVIIDMRG in CRAL_TRIO_2 (in vivo and in vitro)
- Kcnd2 (potassium voltage-gated channel subfamily D member 2): S459 LLSNQLQsSEDEPAF (in vivo and in vitro, human kinase); S438 ARIRAAksGSANAYM (in vivo and in vitro, human kinase)
- Kcnd3 (potassium voltage-gated channel subfamily D member 3): S569 LPATRLRsMQELSTI (in vitro)
- Lipe (lipase E, hormone sensitive type): S865 ESMRRsVsEAALAQP (in vitro, human kinase)
- Lrp4 (LDL receptor related protein 4): S1887 TTPERRGsLPDTGWK (in vitro, human kinase); S1900 WKHERKLsSESQV__ (in vitro, human kinase)
- Lrrc7 (leucine rich repeat containing 7): T827 PLELEQstHRHtPET (in vitro); S826 VPLELEQstHRHtPE (in vitro)
- Mecp2 (methyl CpG binding protein 2): S421 EKMPRAGsLESDGCP (in vitro, human kinase); S421 EKMPRAGsLESDGCP (in vivo, mouse kinase)
- Myh9 (myosin, heavy chain 9): T1940 RRIVRKGtGDCsDEE (in vivo, human kinase); T1940 RRIVRKGtGDCsDEE (in vitro, mouse kinase)
- Neto2 (neuropilin and tolloid like 2): S409 SLREKEIsADLADLS (in vivo and in vitro, human kinase)
- Neurod1 (neuronal differentiation 1): S336 IPIDNIMsFDSHSHH (in vivo and in vitro)
- Nos1 (nitric oxide synthase 1): S847 SYKVRFNsVSSYSDS in Flavodoxin_1 (in vivo, human kinase); S847 SYKVRFNsVSSYSDS in Flavodoxin_1 (in vivo and in vitro)
- Numbl (NUMB-like, endocytic adaptor protein): S305 EQLVRQGsFRGFPAL in NumbF (in vitro)
- Oprm1 (opioid receptor, mu 1): S266 LKsVRMLsGSKEKDR in 7tm_1 (in vivo, human kinase); S261 LMILRLKsVRMLsGS in 7tm_1 (in vivo, human kinase); T370 sTRVRQNtREHPsTA (in vitro, human kinase); S261 LMILRLKsVRMLsGS in 7tm_1 (in vivo); S266 LKsVRMLsGSKEKDR in 7tm_1 (in vivo)
- P2rx3 (purinergic receptor P2X 3): T388 ATVEKQStDSGAySI (in vivo, human kinase)
- Panx1 (Pannexin 1): S394 TKGEDQGsQRMDFKD (in vivo, human kinase)
- Pdc (phosducin): S36 WRKFKLEsEDGDSIP in Phosducin (in vitro, mouse kinase); S106 QDMHQKLsFGPRYGF in Phosducin (in vitro, mouse kinase); S73 ERMSRKMsIQEYELI in Phosducin (in vitro, mouse kinase); S6 __MEEAAsQSLEEDF in Phosducin (in vitro, mouse kinase); S54 KEILRQMsSPQSRDD in Phosducin (in vitro, mouse kinase)
- Pex5l (peroxisomal biogenesis factor 5-like): S237 ALLsRNHsLEEEFER (in vitro)
- Ppp1r9b (protein phosphatase 1, regulatory subunit 9B): S100 LsLPRAssLNENVDH (in vivo and in vitro); S99 RLsLPRAssLNENVD (in vitro)
- Ppp3ca (protein phosphatase 3 catalytic subunit alpha): S411 GKMARVFsVLREESE (in vivo, human kinase)
- Psmc5 (proteasome 26S subunit, ATPase 5): S120 RVALRNDsYTLHKIL in Prot_ATP_ID_OB (in vivo, human kinase); S120 RVALRNDsYTLHKIL in Prot_ATP_ID_OB (in vitro)
- Rims1 (regulating synaptic membrane exocytosis 1): S287 KQASRSRsEPPRERK (in vitro, human kinase); S241 RLQERSRsQTPLSTA (in vitro, human kinase)
- Rph3a (rabphilin 3A): S274 QGLRRANsVQASRPA (in vitro, human kinase)
- Ryr2 (ryanodine receptor 2): S2804 IsQTsQVsIDAAHGY (in vitro, human kinase); S2798 yNRTRRIsQTsQVsI (in vitro, human kinase); S2804 IsQTsQVsIDAAHGY (in vivo and in vitro); S2798 yNRTRRIsQTsQVsI (in vitro)
- Shank1 (SH3 and multiple ankyrin repeat domains 1): S783 RLPPPAIsLRSKSMT (in vitro)
- Shank3 (SH3 and multiple ankyrin repeat domains 3): S1511 QLNKDTRsLGEEPVG (in vitro); S781 KGIPRTKsVGEDEKL (in vivo and in vitro); S685 PPPKRAPsTTLTLRS (in vitro); S694 TLTLRSKsMTAELEE (in vitro)
- Slc6a3 (solute carrier family 6 member 3): S13 CsVGPMssVVAPAKE (in vitro, human kinase)
- Sln (sarcolipin): T5 ___MERStQELFINF in Sarcolipin (in vivo, human kinase)
- Spr (sepiapterin reductase): S46 LLSARSDsMLRQLKE in adh_short (in vitro, human kinase); S214 QQLARETsMDPELRS in adh_short (in vitro, human kinase); S196 EPSVRVLsYAPGPLD in adh_short (in vitro, human kinase)
- Stmn1 (stathmin 1): S16 kELEKRAsGQAFELI in Stathmin (in vivo)
- Syn1 (synapsin I): S566 PQAtRQAsIsGPAPP (in vitro, human kinase); S603 AGPIRQAsQAGPGPR (in vitro); S566 PQAtRQAsIsGPAPP (in vitro)
- Syngap1 (synaptic Ras GTPase activating protein 1): S1138 PSITkQHsQTPSTLN in DUF3498 (in vivo, human kinase); S1118 kEGsIGGsGGsGGGG in DUF3498 (in vitro); S1138 PSITkQHsQTPSTLN in DUF3498 (in vitro); S1121 sIGGsGGsGGGGGGG in DUF3498 (in vitro); S766 MMRDLNssIDLQSFM in DUF3498 (in vitro); S780 MARGLNSsMDMARLP in DUF3498 (in vitro); S1073 PPLQRGKsQQLTVsA in DUF3498 (in vitro); S765 yMMRDLNssIDLQSF in DUF3498 (in vitro); S1114 QsLSkEGsIGGsGGs in DUF3498 (in vitro)
- Syt1 (synaptotagmin 1): T112 DVKDLGKtMKDQALK (in vivo and in vitro)
- Th (tyrosine hydroxylase): S19 KGFRRAVsEQDAKQA in TOH_N (in vitro); S40 RFIGRRQsLIEDARK in TOH_N (in vitro)
- Trpv1 (transient receptor potential cation channel, subfamily V, member 1): S502 YFLQRRPsLKSLFVD in Ion_trans (in vivo, human kinase); T704 WKLQRAItILDTEKS (in vivo, human kinase)
- Vim (vimentin): S39 TTSTRTYsLGSALRP in Filament_head (in vitro, human kinase)
- Ywhab (tyrosine 3-monooxygenase/tryptophan 5-monooxygenase activation protein, beta): S65 RSsWRVIsSIEQkTE in 14-3-3 (in vivo); S60 VVGARRSsWRVIsSI in 14-3-3 (in vivo)
